Organism: Listeria innocua serovar 6a (strain ATCC BAA-680 / CLIP 11262)

Member: Formate--tetrahydrofolate ligase, gene fhs (lin1990), UniProt Q92AD2, EC 6.3.4.3
  (6S)-5,6,7,8-tetrahydrofolate + formate + ATP = (6R)-10-formyltetrahydrofolate + ADP + phosphate [RHEA:20221]
  Evidence for the pathway: by sequence model
Member: Bifunctional protein FolD, gene folD (lin1397), UniProt Q92BZ4, EC 1.5.1.5, 3.5.4.9
  (6R)-5,10-methylene-5,6,7,8-tetrahydrofolate + NADP(+) = (6R)-5,10-methenyltetrahydrofolate + NADPH [RHEA:22812]
  (6R)-5,10-methenyltetrahydrofolate + H2O = (6R)-10-formyltetrahydrofolate + H(+) [RHEA:23700]
  Evidence for the pathway: by sequence model
Member: Serine hydroxymethyltransferase, gene glyA (lin2683), UniProt Q927V4, EC 2.1.2.1
  (6R)-5,10-methylene-5,6,7,8-tetrahydrofolate + glycine + H2O = (6S)-5,6,7,8-tetrahydrofolate + L-serine [RHEA:15481]
  Cofactors: pyridoxal 5'-phosphate
  Location: Cytoplasm
  Evidence for the pathway: by sequence model

Pathway: tetrahydrofolate interconversion (one-carbon metabolism) in Listeria innocua serovar 6a (strain ATCC BAA-680 / CLIP 11262).
